2,4,6-Tribromophenol (cpd10153) in ModelSEED biochemistry

formula C6H2Br3O, charge -1, mass 330.0; SMILES [O-]c1c(Br)cc(Br)cc1Br; InChIKey BSWWXRFVMJHFBN-UHFFFAOYSA-M

KEGG C14454; MetaCyc CPD-20551

Formed in:
- NADPH + O2 + H+ + HBr + 2,4-Dibromophenol => 2 H2O + NADP + 2,4,6-Tribromophenol (rxn48302)
Consumed in:
- O2 + 5 H+ + 2 2,4,6-Tribromophenol + 4 Reduced-ferredoxins <=> 2 H2O + HBr + 4 Oxidized-ferredoxins + 2,6-dibromo-4-(2,4,6-tribromophenoxy)phenol (rxn43272)